Pathway figure: F igure  4
Paper: The 58th Annual Meeting and Symposium of the Society of General Physiologists Lipid Signaling in Physiology . Olaf S. Andersen. J Gen Physiol. 2005 Feb;125(2):103-110. PMC2217489, F4
Automatic matches of the figure's words to Homo sapiens gene names (unchecked): PTEN, RHEB, MTOR

Caption: The PI(3,4,5)P3–Akt pathway. Growth factor receptor tyrosine kinases recruit the phosphoinositide kinase PI3K Ia to the cytoplasmic surface of the plasma membrane, where it phosphorylates PI(4,5)P2 to PI(3,4,5)P3, which recruits the serine/threonine protein kinase Akt, which in turn activates protein synthesis and cell growth through the mTOR pathway (see text for more detail).
